MNXR171462: [histone H3]-trimethyl-L-lysine(27) demethylase

Reaction: N(6),N(6),N(6)-trimethyl-L-lysyl(27)-[histone H3] (MNXM1091097) + 2 2-oxoglutarate (MNXM1368744) + 2 O2 (MNXM735438) = N(6)-methyl-L-lysyl(27)-[histone H3] (MNXM1091106) + 2 formaldehyde (MNXM1364673) + 2 CO2 (MNXM13) + 2 succinate (MNXM25)
Not balanced or not checked.
EC numbers: 1.14.11.68 ([histone H3]-trimethyl-L-lysine(27) demethylase)

The same reaction in each source database:
- Rhea 60224: N(6),N(6),N(6)-trimethyl-L-lysyl(27)-[histone H3] + 2 2-oxoglutarate + 2 O2 = N(6)-methyl-L-lysyl(27)-[histone H3] + 2 formaldehyde + 2 succinate + 2 CO2
